# Monoacylglycero-3-phosphoglycerol

SwissLipids class SLM:000055204.
Abbreviation: LPG
Synonyms: Lysophosphatidylglycerol
Parent class: Glycerophosphoglycerols
Formula: C7H13O9PR
SMILES: OCC(O)COP([O-])(=O)OCC(CO[*])O[*]
ChEBI: CHEBI:78210
Subclasses: 1-acylglycero-3-phospho-(1'-glycerol); 2-acylglycero-3-phospho-(1'-glycerol)
Lipid structures in the class: 128